Type: protein
Organism: Homo sapiens

Curated causal relations that act on it:
- CSNK2A1 (Casein kinase II subunit alpha) up-regulates the activity of [this protein] by phosphorylation at Ser346 (DRSDIESsSDEEDSE), Ser347 (RSDIESSsDEEDSEP), Ser345 (DDRSDIEsSSDEEDS), Ser341 (KVSKDDRsDIESSSD).
  Evidence (PMID 26887952; Homo sapiens, HEK-293 cell): Most of the phosphorylated residues conformed to a consensus motif for phosphorylation by casein kinase 2 (CK2), and treatment of cells with the CK2-specific inhibitor CX-4945 lowered the phosphorylation levels of CERS2, -4, -5, and -6. Phosphorylation of CERS2 was especially important for its catalytic activity, acting mainly by increasing itsVmaxvalue.

Regulated entity: CERS6
Identifier: Q6ZMG9
Protein name: Ceramide synthase 6